SCT1, bifunctional glycerol-3-phosphate/glycerone-phosphate O-acyltransferase SCT1 (Saccharomyces cerevisiae S288c)
============================================================

Lipid-related gene in the LIPID MAPS Proteome Database (LMP007522). Gene ID 852271. UniProt P32784.

Synonyms: GAT2
Alternate names: bifunctional glycerol-3-phosphate/glycerone-phosphate O-acyltransferase SCT1
EC Number: 2.3.1.15
Catalytic Activity: Acyl-CoA + glycerone phosphate = CoA + acylglycerone phosphate.
Catalytic Activity: Acyl-CoA + sn-glycerol 3-phosphate = CoA + 1- acyl-sn-glycerol 3-phosphate.
Function: G-3-P/dihydroxyacetone phosphate dual substrate-specific sn-1 acyltransferase. {ECO:0000269 PubMed:11544256}.
Pathway: Phospholipid metabolism; CDP-diacylglycerol biosynthesis; CDP-diacylglycerol from sn-glycerol 3-phosphate: step 1/3.
Similarity: Belongs to the GPAT/DAPAT family. {ECO:0000305}.
Subcellular Location: Endoplasmic reticulum membrane {ECO:0000269 PubMed:14562095}; Multi-pass membrane protein {ECO:0000269 PubMed:14562095}.
KEGG pathways: Glycerophospholipid metabolism
BioCyc pathways: superpathway phosphatidate biosynthesis (yeast); triacylglycerol biosynthesis
GO function: glycerol-3-phosphate O-acyltransferase activity (IDA); glycerone-phosphate O-acyltransferase activity (IDA)
GO process: CDP-diacylglycerol biosynthetic process (IEA); phospholipid biosynthetic process (IMP)
GO component: endoplasmic reticulum (IDA); integral component of membrane (IEA)
Domains: Phospholipid/glycerol acyltransferase